1-O,2-O,6-O-Trigalloyl-beta-D-glucose (cpd02671) in ModelSEED biochemistry

formula C27H24O18, charge 0, mass 636.0; SMILES O=C(OC[C@H]1O[C@@H](OC(=O)c2cc(O)c(O)c(O)c2)[C@H](OC(=O)c2cc(O)c(O)c(O)c2)[C@@H](O)[C@@H]1O)c1cc(O)c(O)c(O)c1; InChIKey LLENXGNWVNSBQG-VFTFQOQOSA-N

Synonyms: 1,2,6-Trigalloylglucose; 1,2,6-tri-O-gallose-beta-D-glucopyranose; 1,2,6-trikis-O-galloyl-beta-D-glucose

KEGG C04360; MetaCyc CPD-8947

Formed in:
- beta-Glucogallin + 1-O,6-O-Digalloyl-beta-D-glucose <=> beta-D-Glucose + 1-O,2-O,6-O-Trigalloyl-beta-D-glucose (rxn25101, EC 2.3.1.-)
- 2 1-O,6-O-Digalloyl-beta-D-glucose <=> 1-O,2-O,6-O-Trigalloyl-beta-D-glucose + 6-O-galloylglucose (rxn25103, EC 2.3.1.-)
- beta-Glucogallin + 1-O,6-O-Digalloyl-beta-D-glucose <=> D-Glucose + 1-O,2-O,6-O-Trigalloyl-beta-D-glucose (rxn48435)
Consumed in:
- beta-Glucogallin + 1-O,2-O,6-O-Trigalloyl-beta-D-glucose <=> beta-D-Glucose + 1,2,3,6-Tetrakis-O-galloyl-beta-D-glucose (rxn25102, EC 2.3.1.-)
- beta-Glucogallin + 1-O,2-O,6-O-Trigalloyl-beta-D-glucose <=> D-Glucose + 1,2,3,6-Tetrakis-O-galloyl-beta-D-glucose (rxn47598)